Biosynthesis of trunkamide in uncultured Prochloron sp.

Organism: uncultured Prochloron sp. (NCBI taxon 259942)
Biosynthetic class: ribosomal, RiPP (RiPP type Cyanobactin)
Locus: EU290744.1
Annotation: completeness partial, quality questionable.

Compounds
trunkamide: C43H63N7O8S, 837.4459 Da; SMILES CC[C@H](C)[C@H]1C(=O)N[C@H](C(=O)N2CCC[C@H]2C(=O)N[C@H](C3=N[C@@H](CS3)C(=O)N[C@H](C(=O)N[C@H](C(=O)N1)COC(C)(C)C=C)[C@@H](C)OC(C)(C)C=C)CC4=CC=CC=C4)C; bioactivity: cytotoxic; database ids pubchem:9811230

Genes, in cluster order
truE3 (ACA04496.1; 81 aa, + strand): TruE3. predicted role: biosynthetic; domains TIGR03678, cyanobactin_precursor

References: PMID 18425112, doi:10.1021/jo026464s